1,6-anhydro-N-acetylmuramate degradation in Bordetella pertussis (strain Tohama I / ATCC BAA-589 / NCTC 13251)

Class: Amino-sugar metabolism

Member: Anhydro-N-acetylmuramic acid kinase, gene anmK (BP2957), UniProt Q7VUW3, EC 2.7.1.170
  1,6-anhydro-N-acetyl-beta-muramate + ATP + H2O = N-acetyl-D-muramate 6-phosphate + ADP + H(+) [RHEA:24952]
  Evidence for the pathway: by sequence model
